# Imperatorin
KEGG compound C09269

[Properties]
Formula: C16H14O4
Exact mass: 270.0892
Mol weight: 270.28

[Classification]
Phytochemical compounds > Phenylpropanoids > Coumarins > Furanocoumarins

[Cross-references]
CAS: 482-44-0
PubChem: 11460
ChEBI: 5885
KNApSAcK: C00002477
NIKKAJI: J25.135F
